Pathway figure: MliR, a novel MerR-like regulator of iron homeostasis, impacts metabolism, membrane remodeling, and cell adhesion in the marine Bacteroidetes Bizionia argentinensis
Paper: MliR, a novel MerR-like regulator of iron homeostasis, impacts metabolism, membrane remodeling, and cell adhesion in the marine Bacteroidetes Bizionia argentinensis. Leonardo Pellizza, et al. Front Microbiol. 2022;13:987756. PMC9478572, F10

Caption: Proposed model on the effects of mliR deletion on iron homeostasis and the adaptive responses to intracellular metal deficiency in B. argentinensis JUB59. Upper panel: the main components of the iron uptake system, the electron transport chain and relevant metabolic pathways are illustrated. Light gray components indicated in red text are downregulated in mliR-deletion mutant. Metabolites highlighted in red and small text are decreased in mliR-deletion mutant with respect to WT strain. Metabolites highlighted in purple and big text are augmented in mliR-deletion mutant with respect to WT strain. See text for more details. Lower panel: schematic representation of the biosynthetic pathway of LPS. The lipid component of Lipid A (orange), N-acetyl-D-glucosamine phosphate (light blue), KDO, 3-Deoxy-D-manno-octulosonic acid (purple) and the core oligosaccharide (green) are represented. KdsA, Kdo-8-P synthase; OM, outer membrane. See text for more details.
